4-aminobutyrate---pyruvate transaminase
EC 2.6.1.96
Class: Transferases > Transferring nitrogenous groups > Transaminases
Systematic name: 4-aminobutanoate:pyruvate aminotransferase
Also called: aminobutyrate aminotransferase (ambiguous); gamma-aminobutyrate aminotransaminase (ambiguous); gamma-aminobutyrate transaminase (ambiguous); gamma-aminobutyric acid aminotransferase (ambiguous); gamma-aminobutyric acid pyruvate transaminase; gamma-aminobutyric acid transaminase (ambiguous); gamma-aminobutyric transaminase (ambiguous); 4-aminobutyrate aminotransferase (ambiguous); 4-aminobutyric acid aminotransferase (ambiguous); aminobutyrate transaminase (ambiguous); GABA aminotransferase (ambiguous); GABA transaminase (ambiguous); GABA transferase (ambiguous); POP2 (gene name)

## Reaction
(1) 4-aminobutanoate + pyruvate = succinate semialdehyde + L-alanine
(2) 4-aminobutanoate + glyoxylate = succinate semialdehyde + glycine

## Reactions in KEGG
4-Aminobutanoate + Pyruvate <=> Succinate semialdehyde + L-Alanine (R10178)
4-Aminobutanoate + Glyoxylate <=> Succinate semialdehyde + Glycine (R10179)

## Substrates
4-aminobutanoate; pyruvate; glyoxylate

## Products
succinate semialdehyde; L-alanine; glycine

## Pathways
Alanine, aspartate and glutamate metabolism (map00250)
Butanoate metabolism (map00650)
Metabolic pathways (map01100)
Microbial metabolism in diverse environments (map01120)

## Comment
Requires pyridoxal 5'-phosphate. The enzyme is found in plants that do not have the 2-oxoglutarate dependent enzyme (cf. EC 2.6.1.19). The reaction with pyruvate is reversible while the reaction with glyoxylate only takes place in the forward direction.

## Orthologs
4-aminobutyrate---pyruvate transaminase (POP2, K16871): Arabidopsis POP2

## History
EC 2.6.1.96 created 2012

## References
Van Cauwenberghe OR and Shelp BJ. Biochemical characterization of partially purified gaba:pyruvate transaminase from Nicotiana tabacum. Phytochemistry 52:575-581 (1999)
Palanivelu R et al. Pollen tube growth and guidance is regulated by POP2, an Arabidopsis gene that controls GABA levels. Cell 114:47-59 (2003) PMID:12859897
Clark SM et al. Biochemical characterization, mitochondrial localization, expression, and potential functions for an Arabidopsis gamma-aminobutyrate transaminase that utilizes both pyruvate and glyoxylate. J Exp Bot 60:1743-57 (2009) PMID:19264755
Clark SM et al. Subcellular localization and expression of multiple tomato gamma-aminobutyrate transaminases that utilize both pyruvate and glyoxylate. J Exp Bot 60:3255-67 (2009) PMID:19470656
